Reaction: a carboxy-adenylated [small subunit of molybdopterin synthase] + diphosphate = MPT-Synthases + ATP
Not balanced or not checked.
Compounds:
- a carboxy-adenylated [small subunit of molybdopterin synthase] (MNXM10882; metacycM:Carboxyadenylated-MPT-synthases), C14H18N7O9P*, charge -1, SMILES [*]NCC(=O)NCC(=O)OP(=O)([O-])OC[C@H]1O[C@@H](N2C=NC3=C(N)N=CN=C32)[C@H](O)[C@@H]1O
- diphosphate (MNXM11; chebi:33019), HO7P2, charge -3, SMILES [H]OP(=O)([O-])OP(=O)([O-])[O-]
- MPT-Synthases (MNXM12289; seedM:cpd27484)
- ATP (MNXM3; chebi:30616), C10H12N5O13P3, charge -4, SMILES NC1=NC=NC2=C1N=CN2[C@@H]1O[C@H](COP(=O)([O-])OP(=O)([O-])OP(=O)([O-])[O-])[C@@H](O)[C@H]1O

The same reaction in each source database:
- ModelSEED: ATP + MPT-Synthases = PPi + Carboxyadenylated-MPT-synthases

Names: adenylyltransferase and sulfurtransferase MOCS3; ATP:molybdopterin-synthase adenylyltransferase; MoeB; RXN-11361.c; molybdopterin-synthase adenylyltransferase
EC numbers: 2.7.7.80 (molybdopterin-synthase adenylyltransferase)
Source identifiers: ModelSEED rxn21729
MetaNetX MNXR175999
